# Nitrogen regulatory protein GLN3 (GLN3, YER040W, UniProt P18494)

Organism: Saccharomyces cerevisiae S288C
General function: positive regulation of transcription from RNA polymerase II promoter
Specific function: Positive nitrogen regulatory protein. Required for the activation of transcription of a number of genes (including the allantoin pathway genes) in response to the replacement of glutamine by glutamate as source of nitrogen. Binds the nitrogen upstream activation sequence of GLN1, the gene encoding glutamine synthetase. URE2 may catalytically inactivate GLN3 in response to an increase in the intracellular concentration of glutamine.

## Pathways
TOR signalling pathway: Rapamycin based repression (PW002514)

## Gene Ontology
Function: RNA polymerase II transcription factor binding; transcriptional activator activity, RNA polymerase II transcription regulatory region sequence-specific binding; cell differentiation; nitrate assimilation; nitrogen catabolite activation of transcription from RNA polymerase II promoter; zinc ion binding; cytosol; nucleus; positive regulation of transcription from RNA polymerase II promoter; RNA polymerase II core promoter proximal region sequence-specific DNA binding; transcription factor activity, sequence-specific DNA binding; transcription factor complex; chromatin binding